UV signaling pathways within the skin
UV signaling pathways within the skin. Hongxiang Chen, et al. J Invest Dermatol. 2014 Aug;134(8):2080-2085. PMC4102648, F2

Secreted α-MSH from keratinocytes binds MC1R on melanocytes, leading to upregulation of cAMP, which stimulates expression of MITF. MITF then transcriptionally activates expression of enzymatic machinery including tyrosinase and tyrosinase-related protein 1 (Tyrp1), which are critical in the synthesis of melanin within melanosomes. Tyrosinase catalyzes the initial conversion of tyrosine to DOPA and dopaquinone. Dopaquinone may then combine with cysteine to form the pheomelanin precursor cysteinyldopa, or it may enter a separate pathway catalyzed in part by Tyrp1 to produce the eumelanin precursor. The matured melanin is then transported in vesicles called melanosomes to the overlying epidermal keratinocytes. Strategies such as MC1R activators, adenylate cyclase activators, Phosphodiesterase 4D3 inhibitors, and MITF regulators are shown to regulate the UV tanning response by targeting different components of this pathway.

Automatic matches of the figure's words to Homo sapiens gene names (unchecked): MC1R, TYRP1, PDE4D, MITF
